# Peroxiredoxin-5, mitochondrial (gene PRDX5, UniProt P30044, HMDBP02500, locus 11q13); also called AOEB166, Alu corepressor 1, Antioxidant enzyme B166, Liver tissue 2D-page spot 71B, PLP, Peroxiredoxin V, Peroxisomal antioxidant enzyme, Prx-V, TPx type VI, Thioredoxin peroxidase PMP20, Thioredoxin reductase

Organism: Homo sapiens
Type: enzyme
EC: 1.11.1.24
Location: Cytoplasm; Mitochondrion; Peroxisome
General function: Involved in oxidoreductase activity
Specific function: Reduces hydrogen peroxide and alkyl hydroperoxides with reducing equivalents provided through the thioredoxin system. Involved in intracellular redox signaling.
Domains: Redoxin (PF08534)

## Reactions
R'-SH+ROOH = R'-S-S-R'+Water + ROH (experimental data)

## Associated metabolites
Hydrogen peroxide; Water; Auranofin (PMID 12163349, 15191400, 16036347, 11752352, 19578042)

## Pathways
Peroxisome (map04146)

## Gene Ontology
Biological process: inflammatory response; cellular response to reactive oxygen species; negative regulation of apoptotic process; hydrogen peroxide catabolic process; positive regulation of collagen biosynthetic process; NADPH oxidation; negative regulation of oxidoreductase activity; negative regulation of transcription from RNA polymerase III promoter; reactive nitrogen species metabolic process; regulation of apoptosis involved in tissue homeostasis
Cellular component: mitochondrion; nucleus; peroxisome; perinuclear region of cytoplasm; peroxisomal matrix; cytoplasmic vesicle; cytosolic part
Function: catalytic activity; oxidoreductase activity
Molecular function: peroxidase activity; protein dimerization activity; cysteine-type endopeptidase inhibitor activity involved in apoptotic process; peroxiredoxin activity; antioxidant activity; peroxynitrite reductase activity; RNA polymerase III regulatory region DNA binding
Process: cellular process; cellular homeostasis; cell redox homeostasis

## References
PMID 15489334, PMID 10931946, PMID 1286669, PMID 19608861, PMID 16959974, PMID 16554811, PMID 10095767, PMID 10514471, PMID 10521424, PMID 10679306, PMID 10751410, PMID 11518528